ier2a (ZFIN:ZDB-GENE-030131-9126)
Organism: Danio rerio
Type: Gene Ontology causal activity model

Annotated activities:
- ier2a acts causally upstream of or within convergent extension [mutant phenotype: PMID 19164561]
- ier2a acts causally upstream of or within determination of left/right symmetry [mutant phenotype: PMID 19164561]
- ier2a acts causally upstream of or within cilium assembly [mutant phenotype: PMID 19164561]
- ier2a acts causally upstream of or within Kupffer's vesicle development [mutant phenotype: PMID 19164561]
- ier2a has protein binding [physical interaction: PMID 19164561]
Other statements:
- ier2a (located in nucleus) [genetic interaction: PMID 19164561]